EC 3.4.22.B71: SENP2 peptidase (BRENDA)

Protein in Homo sapiens: studied in [Mikolajczyk 2007, Tan 2013, Chow 2014, Lu 2013, Chow 2012, Tang 2013, Pei 2018]; SENP2 (Q9HC62) [Reverter 2004, Cubenas-Potts 2013, Alegre 2014, Tan 2017, Tan 2015, Chang 2018]
Natural substrates and products in Homo sapiens: SUMOylated myocyte-specific enhancer factor-2A + H2O -> deSUMOylated myocyte-specific enhancer factor-2A + SUMO (deSUMOylation by enzyme SENP2) [Lu 2013]; nucleoporin Nup153 binds to SENP2 by interacting with the unique N-terminal domain of Nup153 as well as a specific region within the C-terminal FG-rich region. Nup153 is a substrate for SUMOylation, with this modification kept in check by the SUMO protease [Chow 2012]
Substrates and products in Homo sapiens: acetyl-QTGG-7-amino-4-trifluoromethylcoumarin + H2O -> acetyl-QTGG + 7-amino-4-trifluoromethylcoumarin [Mikolajczyk 2007]; SUMO-1 precursor + H2O -> SUMO-1 + His-Ser-Thr-Val (very low isopeptidase activity with SUMO-1. SENP2 exhibits substantially higher isopeptidase than endopeptidase activity) [Mikolajczyk 2007]; SUMO-2 precursor + H2O -> SUMO-2 + Val-Tyr (SENP2 exhibits substantially higher isopeptidase than endopeptidase activity) [Mikolajczyk 2007]; SUMO-3 precursor + H2O -> SUMO-3 + Val-Pro-Glu-Ser-Ser-Leu-Ala-Gly-His-Ser-Phe (SENP2 exhibits substantially higher isopeptidase than endopeptidase activity) [Mikolajczyk 2007]; SUMO-Ran GTPase-activating protein 1 conjugate + H2O -> ? (SENP2 exhibits substantially higher isopeptidase than endopeptidase activity) [Mikolajczyk 2007]; (SUMO-1)-Ran GTPase-activating protein 1 conjugate + H2O -> SUMO-1 + Ran GTPase-activating protein 1 [Reverter 2004]; (SUMO-2)-Ran GTPase-activating protein 1 conjugate + H2O -> SUMO-2 + Ran GTPase-activating protein 1 [Reverter 2004]; (SUMO-3)-Ran GTPase-activating protein 1 conjugate + H2O -> SUMO-3 + Ran GTPase-activating protein 1 [Reverter 2004]; SUMO-1 precursor + H2O -> SUMO-1 + His-Ser-Thr-Val (50% of SUMO-1 precursor is hydrolyzed after 70 min) [Reverter 2004]; SUMO-2 precursor + H2O -> SUMO-2 + Val-Tyr (50% of SUMO-2 precursor is hydrolyzed after 15 min) [Reverter 2004]; SUMO-3 precursor + H2O -> SUMO-3 + Val-Pro-Glu-Ser-Ser-Leu-Ala-Gly-His-Ser-Phe (50% of SUMO-1 precursor is hydrolyzed after 160 min) [Reverter 2004]; diSUMO2 + H2O -> 2 SUMO2 [Alegre 2014]; polySUMO2 + H2O -> ? [Alegre 2014]; SUMOylated TGF-beta receptor + H2O -> ? [Tan 2017]; SUMOylated TBL1/TBLR1 + H2O -> ? (i.e. transcriptional cofactor transducin beta-like) [Tan 2015]; SUMOylated Smad4 + H2O -> ? (Smad4 forms complexes with receptor-phosphorylated Smads, and transduces transforming growth factor-beta signals into the nuclei) [Chang 2018]
Activators (+) in Homo sapiens: SUMO (SUMO domain enhances catalysis of SENP2, substrate induced activation) [Mikolajczyk 2007]
Function in Homo sapiens: evolution (SUMO-specific protease 2 (SENP2) is a de-SUMOylation protease family member) [Tan 2013]; malfunction (silencing the expression of enzyme SENP2 significantly induces the expression of MMP13 , forced MMP13 expression is sufficient to restore cell invasion in SENP2 overexpressed T24 bladder cancer cells) [Tan 2013]; physiological function (SUMO-specific protease 2 suppresses cell migration and invasion through selectively inhibiting the expression of MMP13 in bladder cancer cells, the enzyme has an indispensable role in the regulation of NF-kappaB transcriptional activation and Wnt signaling. The enzyme inhibits bladder cancer cells migration and invasion in vitro) [Tan 2013]; malfunction (RNA interference SENP2 knockdown produces no detectable phenotypes, while overexpression of SENP2, but not other SUMO-specific isopeptidases, causes a defect in chromosome congression that depends on its precise kinetochore targeting. Isozyme SENP2 overexpression uniquely induces prometaphase arrest) [Cubenas-Potts 2013]; physiological function (enzyme SENP2 is an important mediator of precise spatial and temporal control of sumoylation in mitosis required for chromosome segregation) [Cubenas-Potts 2013]; malfunction (differential localization of nucleoporins upon codepletion of SENP1 and SENP2 in HeLa cells, immunohistochemic analysis, overview) [Chow 2014]; physiological function (SENP2, as well as SENP1, regulates the proper localization of nucleoporins, overview. The enzyme interacts with the nucleoporin Nup153 via a dual interface that includes a bridging interaction with the soluble transport receptor importin beta and a SUMO-mediated mechanism, and also with Nup358 and members of the Nup107-160 complex at distinct regions of SENP2 that can independently direct SENP2 to the nuclear rim. SENP1 and SENP2 are not required for localization of the transmembrane proteins nucleoporin POM121 and inner nuclear envelope protein Sun1 or expansion of the interphase nuclear envelope) [Chow 2014]; metabolism (SENP2 protein is accumulated in response to activity-dependent stimuli which in turn mediated activity dependent-regulation of MEF2A deSUMOylation) [Lu 2013]; physiological function (SENP2, but not SENP1, regulates MEF2A deSUMOylation in an activity dependent manner, enzyme SENP2 markedly enhances the transcription of MEF2A through directly deSUMOylation) [Lu 2013]; malfunction (specifically, either RNAi depletion of SENP1/SENP2 or expression of dominantly interfering mutants of these proteins results in increased sumoylation of endogenous Nup153. Catalytically inactive SENP2 maintains specific attributes, although it has enhanced interaction with sumoylated Nup153, overview. Truncated SENP2CD is robustly modified by SUMO2) [Chow 2012]
Function in Homo sapiens: SENP2 is a target of SUMO modification and has targeting preference for SUMO paralogues and substrates [Chow 2012]; physiological function (the SUMO proteases play roles both in processing SUMO during the biogenesis of this peptide moiety and also in reversing SUMO modification on specific targets to control the activities conferred by this posttranslational modification. Specificity of the role for SENP1 and SENP2 in maintaining desumoylation of Nup153) [Chow 2012]; malfunction (overexpression of enzyme SENP2 reduces the glucose uptake and lactate production, increasing the cellular ATP levels in MCF-7 cells. The MCF-7 cells overexpressing enzyme SENP2 exhibit decreased expression levels of key glycolytic enzymes and an increased rate of glucose oxidation compared with control MCF-7 cells, indicating inhibited glycolysis but enhanced oxidative mitochondrial respiration. The cells have a reduced amount of phosphorylated AKT) [Tang 2013]; metabolism (SENP2 overexpression in MCF-7 cells reprograms glucose metabolism) [Tang 2013]; physiological function (enzyme SENP2 represses glycolysis and shifts glucose metabolic strategy, in part through inhibition of AKT phosphorylation, function of SENP2 in regulating glucose metabolism, overview) [Tang 2013]; evolution (the enzyme belongs to the SENP/ULP protease family) [Alegre 2014]; physiological function (ectopic expression of SENP2 results in the suppression of proliferation, migration and invasion in osteosarcoma cells, whereas SENP2 knockdown has the opposite effect) [Pei 2018]; physiological function (SENP2 knockdown results in a decrease of E-cadherin and an increase of N-cadherin and fibronectin at both transcript and protein levels. SENP2 overexpression results in deSUMOylation of TGF-betaR I in bladder cancer cells and suppresses TGF-beta signaling and TGF-beta-induced epithelial-mesenchymal transition. SENP2 regulates TGF-beta signaling partly through deSUMOylation of TGFbeta receptor I) [Tan 2017]; physiological function (SENP2 inhibits nuclear translocation of beta-catenin, which targets the promotor of MMP13 to activate MMP13 to enhance bladder cancer cell metastasis) [Tan 2015]; physiological function (SENP2 interacts with Smad4 through SENP2 residue 363-400. The same segment is also important for desumoylation of Smad4, and able to relieve sumoylation-mediated TGF-beta repression. The SENP2363-400 segment is critical for TGF-beta-induced cell migration, which is correlated with SENP2363-400 deletion mutant that fails to increase matrix metalloproteinase (MMP)-9 and epithelial-to-mesenchymal transition marker gene expression. The interaction and desumoylation between SENP2 and Smad4 promote cell migration in triple-negative breast cancer cells) [Chang 2018]
Expression in Homo sapiens: the SENP2 level is not sensitive to changes in nucleoporin Nup153 abundance [Chow 2012]
Localisation in Homo sapiens: nucleus (the enzyme SENP2 is targeted to kinetochores in mitosis. SENP2 targeting occurs through a mechanism dependent on the Nup107-160 subcomplex of the nuclear pore complex and is modulated through interactions with karyopherin alpha) [Cubenas-Potts 2013]; nuclear pore complex [Chow 2014]; nuclear envelope [Chow 2014, Chow 2012]; nucleus [Lu 2013]
Source tissue in Homo sapiens: brain (brain) [Mikolajczyk 2007]; testis [Reverter 2004]; bladder cancer cell (the enzyme is down-regulated in bladder cancer samples) [Tan 2013]; EJ cell [Tan 2013]; T-24 cell [Tan 2013]; neuroblastoma cell [Lu 2013]; SH-SY5Y cell [Lu 2013]; breast cancer cell (weak expression, benign breast adenofibroma cell and malignant breast cancer tissue) [Tang 2013]; MCF-7 cell [Tang 2013]; HOS cell [Pei 2018]; MG-63 cell [Pei 2018]; osteosarcoma cell [Pei 2018]; SAOS-2 cell [Pei 2018]; U2-OS cell [Pei 2018]; T-24 cell (bladder cancer cell line) [Tan 2015]; HeLa cell [Chang 2018]; MDA-MB-231 cell [Chang 2018]
Variants in Homo sapiens: enzyme knockout by siRNA against SENP2 [Tan 2013]; R576L/K577M (the catalytically inactive enzyme mutant SENP2Cat cannot regulate MMP13) [Tan 2013]; enzyme knockout by RNA interference in MCF-7 cells [Tang 2013]; C548S (site-directed mutagenesis, active site mutant) [Alegre 2014]; F393G/K394G (construction of a chimeric enzyme SENP2 mutant with the insertion of loop1 from SENP6 into its sequence causing mutation of F393G/K394G, loop1 insertion is a determinant for SUMO2/3 activity and specificity, structure of SENP2-loop1 in complex with SUMO2, overview. The mutant reveals the details of an interface exclusive to SENP6/7 and the formation of unique contacts between both proteins, and the mutant shows an increase of the proteolytic activity for diSUMO2 and polySUMO2 substrates. The chimeric insertion mutant used for crystallization studies is also mutated at active site residue, C548S, for a stable complex formation) [Alegre 2014]; R576L/K577M (catalytically inactive SENP2 mutant, unable to regulate TGF-beta signaling) [Tan 2017]
pH optimum in Homo sapiens: 8.5 [Mikolajczyk 2007]; 8 (assay at) [Alegre 2014]
Temperature optimum in Homo sapiens: 37 °C (assay at) [Mikolajczyk 2007, Alegre 2014]
Crystal structure in Homo sapiens: Senp2 crystallization is performed at 4°C using sitting and hanging drop vapor diffusion methods. X-ray structures of Senp2 catalytic protease domain and of a covalent thiohemiacetal transition-state complex obtained between the Senp2 catalytic domain and SUMO-1 reveales details of the respective protease and substrate surfaces utilized in interactions between these two proteins. Comparative biochemical and structural analysis between Senp2 and the yeast SUMO protease Ulp1 reveales differential abilities to process SUMO-1, SUMO-2, and SUMO-3 in maturation and deconjugation reactions [Reverter 2004]; recombinant chimeric mutant SENP2 C548S-loop1 in complex with SUMO2, X-ray diffraction structure determination and analysis at 2.15 A resolution [Alegre 2014]
Cloning in Homo sapiens: expression of catalytic domains of SENP2 in Escherichia coli BL21 (DE3) as N-terminal His-tagged proteins [Mikolajczyk 2007]; recombinant expression of FLAG-tagged enzyme in HEK-293T cells [Tan 2013]; expression of GFP-tagged SENP2 in HeLa cells [Cubenas-Potts 2013]; gene SP2, recombinant expression of GFP-tagged or untagged SENP2 and the catalytically dead enzyme mutant transiently in HeLa cells [Chow 2012]
Purification in Homo sapiens: catalytic domains of SENP2 expressed in Escherichia coli BL21 (DE3) as N-terminal His-tagged proteins [Mikolajczyk 2007]; recombinant chimeric mutant SENP2 C548S-loop1 in complex with SUMO2 by gel filtration [Alegre 2014]
Application in Homo sapiens: medicine (SENP2 expression is significantly downregulated in clinical osteosarcoma tissues compared with adjacent normal samples. Ectopic expression of SENP2 results in the suppression of proliferation, migration and invasion in osteosarcoma cells, whereas SENP2 knockdown has the opposite effect. SENP2 is associated with the proteaxadsome-dependent ubiquitination and degradation of SRY-box-9 (SOX9). SOX9 silencing impairs SENP2-depletion-induced accelerated cell growth and migration) [Pei 2018]; medicine (SENP2 is frequently downregulated in bladder cancer, especially in metastatic bladder cancer. SENP2 downregulation is associated with more aggressive phenotypes and poor patient outcomes. SENP2 suppresses bladder cancer cell invasion in vitro and tumor metastasis in vivo, acts as a tumor suppressor gene in bladder cancer) [Tan 2017]; medicine (in bladder cancer cells, SENP2 inhibits MMP13 expression through deSUMOylation of TBL1/TBLR1, which inhibits nuclear translocation of beta-catenin) [Tan 2015]
Names used in Homo sapiens: SENP2 [Mikolajczyk 2007, Tan 2013, Cubenas-Potts 2013, Chow 2014, Lu 2013, Chow 2012, Tang 2013, Alegre 2014]; SUMO-specific protease 2 [Tan 2013, Tang 2013]; small ubiquitin-related modifier-specific isopeptidase [Cubenas-Potts 2013]; SUMO-specific isopeptidase [Cubenas-Potts 2013]; sentrin/SUMO-specific protease 2 [Chow 2014]

Protein in Mus musculus: Senp2 (Q91ZX6) [Chung 2010, Kang 2010, Zheng 2018, Koo 2019, Maruyama 2016]; studied in [Koo 2015, Qi 2014, Tang 2013]
Natural substrates and products in Mus musculus: SUMO-C/EBPbeta + H2O -> SUMO + C/EBPbeta (sumoylation causes destabilization of the C/EBPbeta protein and that this process can be reversed by SENP2) [Chung 2010]; SUMO-Pc2/CBX4 conjugate + H2O -> SUMO + Pc2/CBX4 (Pc2/CBX4 is a polycomb repressive complex 1 (PRC1) subunit. SENP2 specifically controls Pc2/CBX4 contained PRC1 activity through regulation of the SUMOylation status of Pc2/CBX4, which facilitates its binding to H3K27me3 in mammalian cells to mediate transcriptional repression) [Kang 2010]; SUMOylated myocyte-specific enhancer factor-2A + H2O -> deSUMOylated myocyte-specific enhancer factor-2A + SUMO (deSUMOylation by enzyme SENP2) [Qi 2014]
Substrates and products in Mus musculus: SUMO-C/EBPbeta + H2O -> SUMO + C/EBPbeta [Chung 2010]; SUMO-Pc2/CBX4 conjugate + H2O -> SUMO + Pc2/CBX4 (Pc2/CBX4 is a polycomb repressive complex 1 (PRC1) subunit) [Kang 2010]; SUMOylated Setdb1 + H2O -> ? (i.e. SET domain bifurcated 1, a histone methyltransferase for H3K9 trimethylation) [Zheng 2018]; SUMOylated Mdm2 + H2O -> ? (Mdm2 controls p53 activities critical for G-S transition of mitotic division and endoreduplication in trophoblast proliferation and differentiation) [Maruyama 2016]
Function in Mus musculus: malfunction (knockdown of SENP2 leads to a strong attenuation of adipogenesis with a marked decrease in PPARgamma and C/EBPalpha mRNA levels. Knockdown of SENP2 also causes a marked reduction in the level of C/EBPbeta protein but not in that of C/EBPbeta mRNA) [Chung 2010]; physiological function (SENP2 plays a critical role in the control of adipogenesis by desumoylation and stabilization of C/EBPbeta and in turn by promoting the expression of its downstream effectors, such as PPARgamma and C/EBPalpha) [Chung 2010]; malfunction (in SENP2 null embryo, SUMOylated Pc2/CBX4 accumulates and Pc2/CBX4 occupancy on the promoters of PcG target genes is markedly increased, leading to repression of Gata4 and Gata6 transcription) [Kang 2010]; physiological function (SUMO-specific protease 2 is essential for suppression of polycomb group protein-mediated gene silencing during embryonic development. SENP2 specifically controls Pc2/CBX4 contained PRC1 activity through regulation of the SUMOylation status of Pc2/CBX4, which facilitates its binding to H3K27me3 in mammalian cells to mediate transcriptional repression) [Kang 2010]; physiological function (nuclear factor-kappaB-mediated increase in the expression of SENP2 promotes the recruitment of peroxisome proliferator-activated receptors PPARdelta and PPARgamma, through deSUMOylation of PPARs, to the promoters of the genes involved in fatty acid oxidation, such as carnitine-palmitoyl transferase-1 and long-chain acyl-CoA synthetase 1. Enzyme overexpression substantially increases fatty acid oxidation in C2C12 myotubes) [Koo 2015]; Correlation of Senp2 and myostatin expression in cachexia [Qi 2014]; physiological function (the broad deSUMOylation activity of the enzyme in vitro is essential for embryonic heart development, essential role of small ubiquitin-like modifier-specific protease 2 in myostatin expression and myogenesis, overview. Enzyme SENP2 regulates the transcription of myostatin mainly through deSUMOylation of MEF2A. MEF2A mediates SENP2 activity on the myostatin promoter involving the MEF2 binding site. Enzyme SENP2 inhibits skeletal myogenesis) [Qi 2014]; malfunction (enzyme SENP2 knockout MEF cells show increased glucose uptake and lactate production along with decreased ATP levels. SENP2 knockout embryonic fibroblasts exhibit increased levels of phosphorylated AKT. Inhibiting AKT phosphorylation by LY294002 rescues the phenotype induced by SENP2 deficiency in embryonic fibroblasts. Knockout of SENP2 leads to increased aerobic glycolysis in MEF cells) [Tang 2013]
Function in Mus musculus: physiological function (enzyme SENP2 represses glycolysis and shifts glucose metabolic strategy, in part through inhibition of AKT phosphorylation, function of SENP2 in regulating glucose metabolism, overview) [Tang 2013]; physiological function (adipocyte Senp2 deficiency results in less adipose lipid storage accompanied by an ectopic fat accumulation and insulin resistance under high-fat diet feeding. SET domain bifurcated 1 (Setdb1) is a SUMOylated protein and SUMOylation promotes Setdb1 occupancy on the promoter locus of Pparg and Cebpa genes to suppress their expressions via histone H3K9me3. Senp2 can suppress Setdb1 function by deSUMOylation. In adipocyte Senp2-deficiency mice, accumulation of the SUMOylated Setdb1 suppresses the expression of Pparg and Cebpa genes as well as lipid metabolism-related target genes) [Zheng 2018]; physiological function (leptin treatment of C2C12 myotubes causes signal transducer and activator of transcription STAT3 to bind to the Senp2 promoter, inducing its expression. When Senp2 is knocked down in myotubes, leptin-induced expression of fatty acid oxidation-associated enzymes and prolonged increase of fatty acid oxidation are suppressed, but rapid increase of fatty acid oxidation is unaffected. Leptin-induced expression of fatty acid oxidation-associated enzymes is not observed in muscle tissue of SENP2 knockout mice) [Koo 2019]; physiological function (development of a mouse strain permitting conditional inactivation of SENP2. Mice homozygous for germline deletion of the conditional allele exhibit trophoblast defects and embryonic abnormalities resembling the global SENP2 knockout. SENP2 is dispensable in embryogenesis. Placental expression of SENP2 is necessary and sufficient for embryonic heart and brain development. SENP2-dependent SUMO modification is required in development of all major trophoblast lineages. SENP2 regulates sumoylation of Mdm2 which controls p53 activities critical for G-S transition of mitotic division and endoreduplication in trophoblast proliferation and differentiation, respectively) [Maruyama 2016]
Expression in Mus musculus: up-regulated (SENP2 expression is markedly increased upon the induction of adipocyte differentiation, and this increase is dependent on protein kinase A activation. Elevated cAMP level induces SENP2 expression through cyclic AMP response element-binding protein (CREB) binding to a functional cis-acting cAMP response element (CRE) in the SENP2 promoter) [Chung 2010]; up-regulated (in C2C12 myotubes, treatment with saturated fatty acids, like palmitate, leads to nuclear factor-kappaB-mediated increase in the expression of SENP2) [Koo 2015]; up-regulated (leptin treatment of C2C12 myotubes causes STAT3 to bind to the Senp2 promoter, inducing SENP2 expression) [Koo 2019]
Localisation in Mus musculus: nucleus [Qi 2014]
Source tissue in Mus musculus: C2C12 cell [Koo 2015, Qi 2014, Koo 2019]; myotube [Koo 2015]; embryo [Qi 2014]; heart [Qi 2014]; MEF cell [Qi 2014, Tang 2013]; correlation of Senp2 and myostatin expression in cachexia [Qi 2014]; satellite stem cell (isolated from skeletal muscle) [Qi 2014]; skeletal muscle [Qi 2014]; adipocyte [Zheng 2018]; adipose tissue [Zheng 2018]
Variants in Mus musculus: C548S (catalytically inactive mutant) [Chung 2010]
Application in Mus musculus: medicine (muscle enzyme SENP2 can be a therapeutic target for the treatment of obesity-linked metabolic disorders) [Koo 2015]
Names used in Mus musculus: SENP2 [Koo 2015, Tang 2013]; small ubiquitin-like modifier-specific protease [Koo 2015]; SUMO-specific protease [Koo 2015]; small ubiquitin-like modifier-specific protease 2 [Qi 2014]; SUMO-specific protease 2 [Qi 2014, Tang 2013]

Protein in Mus musculus C57BL/6: studied in [Qi 2014]
Natural substrates and products in Mus musculus C57BL/6: SUMOylated myocyte-specific enhancer factor-2A + H2O -> deSUMOylated myocyte-specific enhancer factor-2A + SUMO (deSUMOylation by enzyme SENP2) [Qi 2014]

References:
[Mikolajczyk 2007] Mikolajczyk, J.; Drag, M.; Bekes, M.; Cao, J.T.; Ronai, Z.; Salvesen, G.S. Small ubiquitin-related modifier (SUMO)-specific proteases: profiling the specificities and activities of human SENPs (2007), J. Biol. Chem., 282, 26217-26224.
[Chung 2010] Chung, S.S.; Ahn, B.Y.; Kim, M.; Choi, H.H.; Park, H.S.; Kang, S.; Park, S.G.; Kim, Y.B.; Cho, Y.M.; Lee, H.K.; Chung, C.H.; Park, K.S. Control of adipogenesis by the SUMO-specific protease SENP2 (2010), Mol. Cell. Biol., 30, 2135-2146.
[Kang 2010] Kang, X.; Qi, Y.; Zuo, Y.; Wang, Q.; Zou, Y.; Schwartz, R.J.; Cheng, J.; Yeh, E.T. SUMO-specific protease 2 is essential for suppression of polycomb group protein-mediated gene silencing during embryonic development (2010), Mol. Cell, 38, 191-201.
[Reverter 2004] Reverter, D.; Lima, C.D. A basis for SUMO protease specificity provided by analysis of human Senp2 and a Senp2-SUMO complex (2004), Structure, 12, 1519-1531.
[Tan 2013] Tan, M.Y.; Mu, X.Y.; Liu, B.; Wang, Y.; Bao, E.D.; Qiu, J.X.; Fan, Y. SUMO-specific protease 2 suppresses cell migration and invasion through inhibiting the expression of MMP13 in bladder cancer cells (2013), Cell. Physiol. Biochem., 32, 542-548.
[Koo 2015] Koo, Y.D.; Choi, J.W.; Kim, M.; Chae, S.; Ahn, B.Y.; Kim, M.; Oh, B.C.; Hwang, D.; Seol, J.H.; Kim, Y.B.; Park, Y.J.; Chung, S.S.; Park, K.S. SUMO-specific protease 2 (SENP2) is an important regulator of fatty acid metabolism in skeletal muscle (2015), Diabetes, 64, 2420-2431.
[Qi 2014] Qi, Y.; Zuo, Y.; Yeh, E.T.; Cheng, J. An essential role of small ubiquitin-like modifier (SUMO)-specific protease 2 in myostatin expression and myogenesis (2014), J. Biol. Chem., 289, 3288-3293.
[Cubenas-Potts 2013] Cubenas-Potts, C.; Goeres, J.D.; Matunis, M.J. SENP1 and SENP2 affect spatial and temporal control of sumoylation in mitosis (2013), Mol. Biol. Cell, 24, 3483-3495.
[Chow 2014] Chow, K.H.; Elgort, S.; Dasso, M.; Powers, M.A.; Ullman, K.S. The SUMO proteases SENP1 and SENP2 play a critical role in nucleoporin homeostasis and nuclear pore complex function (2014), Mol. Biol. Cell, 25, 160-168.
[Lu 2013] Lu, H.; Liu, B.; You, S.; Chen, L.; Dongmei, Q.; Gu, M.; Lu, Y.; Chen, Y.; Zhang, F.; Yu, B. SENP2 regulates MEF2A de-SUMOylation in an activity dependent manner (2013), Mol. Biol. Rep., 40, 2485-2490.
[Chow 2012] Chow, K.H.; Elgort, S.; Dasso, M.; Ullman, K.S. Two distinct sites in Nup153 mediate interaction with the SUMO proteases SENP1 and SENP2 (2012), Nucleus, 3, 349-358.
[Tang 2013] Tang, S.; Huang, G.; Tong, X.; Xu, L.; Cai, R.; Li, J.; Zhou, X.; Song, S.; Huang, C.; Cheng, J. Role of SUMO-specific protease 2 in reprogramming cellular glucose metabolism (2013), PLoS ONE, 8, e63965.
[Alegre 2014] Alegre, K.O.; Reverter, D. Structural insights into the SENP6 loop1 structure in complex with SUMO2 (2014), Protein Sci., 23, 433-441.
[Pei 2018] Pei, H.; Chen, L.; Liao, Q.M.; Wang, K.J.; Chen, S.G.; Liu, Z.J.; Zhang, Z.C. SUMO-specific protease 2 (SENP2) functions as a tumor suppressor in osteosarcoma via SOX9 degradation (2018), Exp. Ther. Med., 16, 5359-5365 .
[Zheng 2018] Zheng, Q.; Cao, Y.; Chen, Y.; Wang, J.; Fan, Q.; Huang, X.; Wang, Y.; Wang, T.; Wang, X.; Ma, J.; Cheng, J. Senp2 regulates adipose lipid storage by de-SUMOylation of Setdb1 (2018), J. Mol. Cell Biol., 10, 258-266 .
[Koo 2019] Koo, Y.D.; Lee, J.S.; Lee, S.A.; Quaresma, P.G.F.; Bhat, R.; Haynes, W.G.; Park, Y.J.; Kim, Y.B.; Chung, S.S.; Park, K.S. SUMO-specific protease 2 mediates leptin-induced fatty acid oxidation in skeletal muscle (2019), Metab. Clin. Exp., 95, 27-35 .
[Tan 2017] Tan, M.; Zhang, D.; Zhang, E.; Xu, D.; Liu, Z.; Qiu, J.; Fan, Y.; Shen, B. SENP2 suppresses epithelial-mesenchymal transition of bladder cancer cells through deSUMOylation of TGF-betaRI (2017), Mol. Carcinog., 56, 2332-2341 .
[Tan 2015] Tan, M.; Gong, H.; Wang, J.; Tao, L.; Xu, D.; Bao, E.; Liu, Z.; Qiu, J. SENP2 regulates MMP13 expression in a bladder cancer cell line through SUMOylation of TBL1/TBLR1 (2015), Sci. Rep., 5, 13996 .
[Maruyama 2016] Maruyama, E.O.; Lin, H.; Chiu, S.Y.; Yu, H.M.; Porter, G.A.; Hsu, W. Extraembryonic but not embryonic SUMO-specific protease 2 is required for heart development (2016), Sci. Rep., 6, 20999 .
[Chang 2018] Chang, C.C.; Huang, Y.S.; Lin, Y.M.; Lin, C.J.; Jeng, J.C.; Liu, S.M.; Ho, T.L.; Chang, R.T.; Changou, C.A.; Ho, C.C.; Shih, H.M. The role of sentrin-specific protease 2 substrate recognition in TGF-beta-induced tumorigenesis (2018), Sci. Rep., 8, 9786 .